Hexose metabolism in Rattus norvegicus (Rat)

Class: Carbohydrate metabolism

Member: Galactose mutarotase, gene Galm, UniProt Q66HG4, EC 5.1.3.3
  beta-D-galactose => alpha-D-galactose [RHEA:28675]
  alpha-D-glucose = beta-D-glucose [RHEA:10264]
  Location: Cytoplasm
  Function: Mutarotase that catalyzes the interconversion of beta-D-galactose and alpha-D-galactose during galactose metabolism. Beta-D-galactose is metabolized in the liver into glucose 1-phosphate, the primary metabolic fuel, by the action of four enzymes that constitute the Leloir pathway: GALM, GALK1 (galactokinase), GALT (galactose-1-phosphate uridylyltransferase) and GALE (UDP-galactose-4'-epimerase). Involved in the maintenance of the equilibrium between the beta- and alpha-anomers of galactose, therefore ensuring a sufficient supply of the alpha-anomer for GALK1. Also active on D-glucose although shows a preference for galactose over glucose.
  Evidence for the pathway: by similarity
Member: Hexokinase-4, gene Gck, UniProt P17712, EC 2.7.1.1
  a D-hexose + ATP => a D-hexose 6-phosphate + ADP + H(+) [RHEA:22740] PMID:12513690, PMID:6477520
  D-fructose + ATP => D-fructose 6-phosphate + ADP + H(+) [RHEA:16125] PMID:6477520
  D-glucose + ATP => D-glucose 6-phosphate + ADP + H(+) [RHEA:17825] PMID:12513690, PMID:6477520
  D-mannose + ATP => D-mannose 6-phosphate + ADP + H(+) [RHEA:11028]
  Regulation: Subject to allosteric regulation (By similarity). Low glucose and high fructose-6-phosphate triggers association with the inhibitor GCKR followed by sequestration in the nucleus (PubMed:10456334).
  Location: Cytoplasm. Nucleus. Mitochondrion
  Evidence for the pathway: curator inference (PMID:12513690, PMID:6477520)
Member: Hexokinase-1, gene Hk1, UniProt P05708, EC 2.7.1.1
  a D-hexose + ATP => a D-hexose 6-phosphate + ADP + H(+) [RHEA:22740] PMID:13211595, PMID:3579310, PMID:5871820
  D-fructose + ATP => D-fructose 6-phosphate + ADP + H(+) [RHEA:16125] PMID:13211595, PMID:5871820
  D-glucose + ATP => D-glucose 6-phosphate + ADP + H(+) [RHEA:17825] PMID:13211595, PMID:5871820
  D-mannose + ATP => D-mannose 6-phosphate + ADP + H(+) [RHEA:11028] PMID:13211595
  D-glucosamine + ATP => D-glucosamine 6-phosphate + ADP + H(+) [RHEA:10948]
  Regulation: Hexokinase is an allosteric enzyme inhibited by its product D-glucose 6-phosphate. Hexokinase activity is inhibited by N-acetyl-D-glucosamine.
  Location: Mitochondrion outer membrane; Peripheral membrane protein. Cytoplasm, cytosol
  Function: Catalyzes the phosphorylation of various hexoses, such as D-glucose, D-glucosamine, D-fructose, D-mannose and 2-deoxy-D-glucose, to hexose 6-phosphate (D-glucose 6-phosphate, D-glucosamine 6-phosphate, D-fructose 6-phosphate, D-mannose 6-phosphate and 2-deoxy-D-glucose 6-phosphate, respectively) (PubMed:13211595, PubMed:3579310, PubMed:5871820). Mediates the initial step of glycolysis by catalyzing phosphorylation of D-glucose to D-glucose 6-phosphate (PubMed:13211595, PubMed:5871820). Involved in innate immunity and inflammation by acting as a pattern recognition receptor for bacterial peptidoglycan (By similarity). When released in the cytosol, N-acetyl-D-glucosamine component of bacterial peptidoglycan inhibits the hexokinase activity of HK1 and causes its dissociation from mitochondrial outer membrane, thereby activating the NLRP3 inflammasome (By similarity).
  Evidence for the pathway: curator inference (PMID:5871820)
Member: Hexokinase-2, gene Hk2, UniProt P27881, EC 2.7.1.1
  a D-hexose + ATP => a D-hexose 6-phosphate + ADP + H(+) [RHEA:22740] PMID:5871820
  D-fructose + ATP => D-fructose 6-phosphate + ADP + H(+) [RHEA:16125] PMID:5871820
  D-glucose + ATP => D-glucose 6-phosphate + ADP + H(+) [RHEA:17825] PMID:5871820
  Regulation: Hexokinase activity is specifically inhibited by 2,6-disubstituted glucosamines.
  Location: Mitochondrion outer membrane; Peripheral membrane protein. Cytoplasm, cytosol
  Evidence for the pathway: curator inference (PMID:5871820)
Member: Hexokinase-3, gene Hk3, UniProt P27926, EC 2.7.1.1
  a D-hexose + ATP => a D-hexose 6-phosphate + ADP + H(+) [RHEA:22740] PMID:5871820
  D-fructose + ATP => D-fructose 6-phosphate + ADP + H(+) [RHEA:16125] PMID:5871820
  D-glucose + ATP => D-glucose 6-phosphate + ADP + H(+) [RHEA:17825] PMID:5871820
  Regulation: Hexokinase is an allosteric enzyme inhibited by its product D-glucose 6-phosphate.
  Evidence for the pathway: curator inference (PMID:5871820)
